Organism: Homo sapiens

## Subunits
G2/mitotic-specific cyclin-B1 (CCNB1, UniProt P14635). Essential for the control of the cell cycle at the G2/M (mitosis) transition.
Cell division protein kinase 1 (CDK1, UniProt P06493), EC 2.7.11.22; 2.7.11.23. Plays a key role in the control of the eukaryotic cell cycle. It is required in higher cells for entry into S-phase and mitosis. p34 is a component of the kinase complex that phosphorylates the repetitive C-terminus of RNA polymerase II
Growth arrest and DNA damage-inducible protein GADD45 alpha (GADD45A, UniProt P24522). In T-cells, functions as a regulator of p38 MAPKs by inhibiting p88 phosphorylation and activity (By similarity). Might affect PCNA interaction with some CDK (cell division protein kinase) complexes; stimulates DNA excision repair in vitro and inhibits entry of cells into S phase.
Proliferating cell nuclear antigen (PCNA, UniProt P12004)

Enzyme or complex: CDC2-PCNA-CCNB1-GADD45A complex